Caption: Upon synthesis, β-catenin interacts with cadherins at the adherens junctions, whereas plakoglobin interacts with cadherins at the adherens junctions and desmosomes (1). The excess β-catenin and plakoglobin proteins are recruited to the destruction complex and degraded via the proteasome pathway (2). Excess cytoplasmic β-catenin can translocate to the nucleus, bind to TCF and change its activity from a repressor to an activator (3). The excess cytoplasmic plakoglobin can take one of several fates, depending on the level of β-catenin and its nuclear presence. If the excess plakoglobin remains in the cytoplasm, it can indirectly activate TCF by replacing β-catenin in adherens junctions, allowing for the interaction of the liberated β-catenin with TCF and its transcriptional activation (3). Alternatively, if the excess plakoglobin translocates to the nucleus, it can suppress β-catenin-TCF activation (4a), or in the absence of nuclear β-catenin, it can interact with TCF and directly lead to its transcriptional activation (4b). α-cat, α-catenin; β-cat, β-catenin; E-cad, E-cadherin; PG, plakoglobin, DSG, desmoglein, DSC, desmocollin; PKP, plakophillin, DP, desmoplakin; TCF, T-cell factor.
Paper: Beyond cell-cell adhesion: Plakoglobin and the regulation of tumorigenesis and metastasis. Zackie Aktary, et al. Oncotarget. 2017 May 9;8(19):32270-32291. PMC5458283, F3
Pathway figure: Beyond cell-cell adhesion: Plakoglobin and the regulation of tumorigenesis and metastasis
